Organism: Homo sapiens
Type: enzyme
EC: 5.4.99.-
Location: Nucleus; Nucleus; nucleolus; Cajal body
General function: Involved in RNA processing
Specific function: Required for ribosome biogenesis and telomere maintenance. Probable catalytic subunit of H/ACA small nucleolar ribonucleoprotein (H/ACA snoRNP) complex, which catalyzes pseudouridylation of rRNA. This involves the isomerization of uridine such that the ribose is subsequently attached to C5, instead of the normal N1. Each rRNA can contain up to 100 pseudouridine ('psi') residues, which may serve to stabilize the conformation of rRNAs. Also required for correct processing or intranuclear trafficking of TERC, the RNA component of the telomerase reverse transcriptase (TERT) holoenzyme
Domains: DKCLD (PF08068), PUA (PF01472), TruB_N (PF01509)

## Associated metabolites
Pseudouridine; Uridine

## Gene Ontology
Function: pseudouridine synthase activity; catalytic activity; rna binding; intramolecular transferase activity; isomerase activity; binding; nucleic acid binding
Process: metabolic process; cellular macromolecule metabolic process; macromolecule metabolic process; rna metabolic process; pseudouridine synthesis; rna modification; rna processing

## References
PMID 15489334, PMID 18669648, PMID 19690332, PMID 18691976, PMID 19369195, PMID 15302935, PMID 17081983, PMID 17924679, PMID 18187866, PMID 19413330, PMID 16964243, PMID 17487921, PMID 17287340, PMID 18318008, PMID 16083285, PMID 19007248, PMID 12429849, PMID 16565220, PMID 9590285, PMID 10364516, PMID 9888995, PMID 10556300, PMID 10591218, PMID 10903840, PMID 11074001, PMID 15044956, PMID 16618814, PMID 16601202, PMID 19179534, PMID 10583221, PMID 12437656

Protein: H/ACA ribonucleoprotein complex subunit 4 (gene DKC1, UniProt O60832, HMDBP01675); also called CBF5 homolog, Dyskerin, Nopp140-associated protein of 57 kDa, Nucleolar protein NAP57, Nucleolar protein family A member 4, snoRNP protein DKC1